Curated chemical-gene interactions, Comparative Toxicogenomics Database
Organism: Danio rerio

Interactions in context:
- HSD11B2 protein results in increased metabolism of the compound (PMID 22796344)

Compound: 11-hydroxytestosterone (MeSH C037914)
